Minocycline can inhibit METH-induced TNFR activation and c-Jun N-terminal kinase/Bcl-2-Beclin1 or c-Jun N-terminal kinase/Bcl-2/Bax signaling pathway which may reduce METH-induced autophagia and apoptosis and consequences neurodegeneration
Minocycline May be Useful to Prevent or Treat Methamphetamine-Induced Neural Cell Death: Hypothetic Role of Autophagia and Apoptosis Signaling Pathway. Afrah Sepehr, et al. Adv Biomed Res. 2020;9:7. PMC7059459, Figure 1

Minocycline can inhibit METH-induced TNFR activation and c-Jun N-terminal kinase/Bcl-2-Beclin1 or c-Jun N-terminal kinase/Bcl-2/Bax signaling pathway which may reduce METH-induced autophagia and apoptosis and consequences neurodegeneration. Further, minocycline directly activates mitochondrial biogenesis which leads to inhibition of METH-induced oxidative stress and inflammation. TNFR: TNF-α receptor, METJ: Methamphetamine

Automatic matches of the figure's words to Homo sapiens gene names (unchecked): TNF, MAPK8, MAPK9, MAPK10, BAX
